Norovirus viral genome-linked protein
KEGG ortholog K25322
Symbol: NS5

## Pathways
- Viral replication (map03240)

## Functional classification
- KEGG Orthology (KO) > Brite Hierarchies > Viral protein families > Viral proteins
- Viral proteins > +ssRNA viruses > Norovirus

## References
- Burroughs JN and Brown F. Presence of a covalently linked protein on calicivirus RNA. J Gen Virol 41:443-6 (1978) PMID:569187
